Curated chemical-gene interactions, Comparative Toxicogenomics Database
Organism: Rattus norvegicus

The compound results in decreased activity of protein:
- Mgst1 (PMID 9890956)

Interactions in context:
- the compound inhibits the reaction [Carbon Tetrachloride results in increased expression of ALOX5 protein] (PMID 16033810)
- the compound binds to and results in decreased activity of ALOX5AP protein (PMID 12649539)
- the compound inhibits the reaction [Carbon Tetrachloride results in increased expression of ALOX5AP protein] (PMID 16033810)
- the compound inhibits the reaction [Carbon Tetrachloride results in increased activity of MMP2 protein] (PMID 16033810)
- the compound inhibits the reaction [Carbon Tetrachloride results in increased expression of TIMP2 mRNA] (PMID 16033810)

Compound: 2-(4-(quinolin-2-yl-methoxy)phenyl)-2-cyclopentylacetic acid (MeSH C079315)
